MNXR203022: reaction in the MetaNetX namespace

Reaction: L-lysyl-L-alanine (MNXM531502) [side 1] = L-lysyl-L-alanine (MNXM531502) [side 2]
Mass and charge balanced. Transport between compartments.
Compounds:
- L-lysyl-L-alanine (MNXM531502; chebi:229954), C9H20N3O3, charge 1, SMILES C[C@H](NC(=O)[C@@H]([NH3+])CCCC[NH3+])C(=O)[O-]

The same reaction in each source database:
- Rhea 79399: L-lysyl-L-alanine(out) = L-lysyl-L-alanine(in)
